Peptidoglycan recycling in Shigella sonnei (strain Ss046)

Class: Cell wall biogenesis

Member: Anhydro-N-acetylmuramic acid kinase, gene anmK (SSON_1516), UniProt Q3Z1Z6, EC 2.7.1.170
  1,6-anhydro-N-acetyl-beta-muramate + ATP + H2O = N-acetyl-D-muramate 6-phosphate + ADP + H(+) [RHEA:24952]
  Evidence for the pathway: by sequence model
Member: N-acetylmuramic acid 6-phosphate etherase, gene murQ (SSON_2517), UniProt Q3YZB4, EC 4.2.1.126
  N-acetyl-D-muramate 6-phosphate + H2O = N-acetyl-D-glucosamine 6-phosphate + (R)-lactate [RHEA:26410]
  Evidence for the pathway: by sequence model
Member: N-acetyl-D-glucosamine kinase, gene nagK (SSON_1139), UniProt Q3Z2Z8, EC 2.7.1.59
  N-acetyl-D-glucosamine + ATP = N-acetyl-D-glucosamine 6-phosphate + ADP + H(+) [RHEA:17417]
  Function: Catalyzes the phosphorylation of N-acetyl-D-glucosamine (GlcNAc) derived from cell-wall degradation, yielding GlcNAc-6-P.
  Evidence for the pathway: by sequence model
Member: Beta-hexosaminidase, gene nagZ (SSON_1127), UniProt Q3Z310, EC 3.2.1.52
  Hydrolysis of terminal non-reducing N-acetyl-D-hexosamine residues in N-acetyl-beta-D-hexosaminides.
  Location: Cytoplasm
  Function: Plays a role in peptidoglycan recycling by cleaving the terminal beta-1,4-linked N-acetylglucosamine (GlcNAc) from peptide-linked peptidoglycan fragments, giving rise to free GlcNAc, anhydro-N-acetylmuramic acid and anhydro-N-acetylmuramic acid-linked peptides.
  Evidence for the pathway: by sequence model
